MNXR194557: reaction in the MetaNetX namespace

Reaction: 3-(4-hydroxyphenyl)pyruvate + L-kynurenine = 4-(2-aminophenyl)-2,4-dioxobutanoate + L-tyrosine
Mass and charge balanced.

The same reaction in each source database:
- Rhea 66104: 3-(4-hydroxyphenyl)pyruvate + L-kynurenine = 4-(2-aminophenyl)-2,4-dioxobutanoate + L-tyrosine
